Organism: Arabidopsis thaliana
Source: ATRM (Arabidopsis Transcriptional Regulatory Map)

Activated targets (5):
- ORA59 (AT1G06160), octadecanoid-responsive AP2/ERF 59: PMID 17616737
- THI2.1 (AT1G72260), thionin 2.1: PMID 12805630
- PR4 (AT3G04720), pathogenesis-related 4: PMID 12805630
- MYB109 (AT3G55730), myb domain protein 109: PMID 17616737
- PDF1.2 (AT5G44420), plant defensin 1.2: PMID 12805630

Regulon: ERF2 regulon
Regulator gene: AT5G47220, ethylene responsive element binding factor 2
